Inhibition of Calcium-induced T Lymphocyte Apoptosis pathway
Assessment of Radiation Induced Therapeutic Effect and Cytotoxicity in Cancer Patients Based on Transcriptomic Profiling. Sajjad Karim, et al. Int J Mol Sci. 2016 Feb;17(2):250. PMC4783980, Figure 2

Inhibition of Calcium-induced T Lymphocyte Apoptosis pathway. Based on overlap of identified DEGs to Calcium-induced T Lymphocyte Apoptosis pathways, IPA had predicted its inhibition. CD3, CAMK4, TRGV9, NFAT, ZAP70, LCK, PRKC, HLA-DOB, ITPR1 genes involved in this pathway were downregulated as shown by the purple circles. XXXX line indicate DNA strand. The white end arrow means “translocation” and the dark end arrow means “acts on”.

Text mining of the figure suggests these Homo sapiens genes: CD4, PLCG1, CAPN2, CABIN1, MEF2D
